Participants:
- 4alpha-methylzymosterol [4α-methylzymosterol]: CHEBI:1949; formula C28H46O, charge 0; SMILES CC(C)=CCC[C@@H](C)[C@H]1CC[C@H]2C3=C(CC[C@]12C)[C@@]1(C)CC[C@H](O)[C@@H](C)[C@@H]1CC3
- zymosterol: CHEBI:18252; formula C27H44O, charge 0; SMILES CC(C)=CCC[C@@H](C)[C@H]1CC[C@H]2C3=C(CC[C@]12C)[C@@]1(C)CC[C@H](O)C[C@@H]1CC3
Reaction SMILES (left to right): [H][C@@]12CC[C@]([H])([C@H](C)CCC=C(C)C)[C@@]1(C)CCC1=C2CC[C@@]2([H])[C@H](C)[C@@H](O)CC[C@]12C>>[H][C@@]12CCC3=C(CC[C@@]4(C)[C@@]3([H])CC[C@]4([H])[C@H](C)CCC=C(C)C)[C@@]1(C)CC[C@H](O)C2
Status: preliminary, not balanced.

These participants make up RHEA:42456: 4alpha-methylzymosterol = zymosterol
Cross-references: KEGG R07496
Comment: Hypothetical reaction involved in Cholesterol biosynthesis pathway
